Relations of Homo sapiens DLX4 in Comparative Toxicogenomics Database, through Pathway Commons
Gene-to-gene relations here were derived automatically, often by joining two papers through a shared chemical. They need not mean that one gene acts on the other.

DLX4 has its expression controlled by NOG [PMID 27188386].
DLX4 is affected by 17beta-estradiol [PMID 12858341, 31614463]; 2,3,7,8-tetrachlorodibenzodioxine [PMID 26238291, 33387578]; 8'-apo-beta,psi-caroten-8'-al [PMID 17034753]; Arsenic Trioxide [PMID 22521957]; CGP 52608 [PMID 28238834]; Resveratrol [PMID 23557933]; S-(1,2-dichlorovinyl)-L-cysteine [PMID 35811015]; all-trans-retinoic acid [PMID 33167477]; amosite asbestos [PMID 29626692]; arsenite(3-) [PMID 23974009]; benzo[a]pyrene [PMID 26238291, 27901495]; benzo[a]pyrene diol epoxide I [PMID 20018196]; beta-carotene [PMID 17034753]; cadmium atom [PMID 35301059]; carbamazepine [PMID 25979313]; cisplatin [PMID 27392435]; copper(II) sulfate [PMID 19549813]; crocidolite asbestos [PMID 29626692]; diethylstilbestrol [PMID 12858341]; dorsomorphin [PMID 27188386]; entinostat [PMID 27188386]; hydrogen peroxide [PMID 20044591]; irinotecan [PMID 18927307]; lipopolysaccharide [PMID 35811015]; methoxychlor [PMID 12858341].
DLX4 is affected by nickel atom [PMID 24768652, 25583101]; poly(amido amine) [PMID 23806026]; progesterone [PMID 18070364]; rifampicin [PMID 24552687]; silicon dioxide [PMID 23806026, 25895662]; sulforaphane [PMID 31838189]; trichostatin A [PMID 24935251]; tris(2-butoxyethyl) phosphate [PMID 29024780]; urethane [PMID 28818685]; valproic acid [PMID 23179753, 24383497, 25192806, 25979313, 26272509, 27188386 and 1 more].
DLX4 is in a complex with RORA.